B3GALNT1 (Homo sapiens): relations recorded in Recon X
Pathway Commons derived these pairs by rule from the database's reactions. Any PMIDs belong to those reactions, and may not test the pair.

B3GALNT1 catalyses a step that follows the step catalysed by A4GALT [PMID 9582303, 10747952, 10748143, 10993897, 11896312, 12023287 and 1 more]; SLC35A2 [PMID 8889805, 9010752, 9399569, 9562625, 11784306].
B3GALNT1 catalyses a step that precedes the step catalysed by B3GNT3; ENTPD4 [PMID 9556635, 10393803, 10858452]; GBGT1 [PMID 10506200, 10993897, 12023287, 23255552].
B3GALNT1 controls consumption of UDP-N-acetyl-D-galactosamine(2-) [PMID 9582303, 10993897].
B3GALNT1 controls production of N-acetyl-beta-D-galactosaminyl-(1->3)-alpha-D-galactosyl-(1->4)-beta-D-galactosyl-(1->4)-beta-D-glucosylceramide [PMID 10993897, 12023287]; UDP(3-) [PMID 9582303, 10993897, 12023287].